AnsR regulon
Saccharopolyspora erythraea NRRL 2338, RegPrecise 3

Biological process: Aspartate utilization; Asparagine degradation
Regulator family: GntR/Others
Regulator locus tag: SACE_5169
Regulog: AnsR - Frankineae/Propionibacterineae/Pseudonocardiaceae
Regulator type: Transcription factor
Size: 3 genes in 1 operons
Method: comparative genomics reconstruction; positions are relative to the first gene's start codon

Regulated operons:
- ansR-ansP-ansA. Site: ACCTGTCGGACAGCC at 4 (score 5.3). Genes: ansR (SACE_5169): L-asparagine operon repressor, GntR family; ansP (SACE_5170): L-asparagine permease; ansA (SACE_5171): L-asparaginase (EC 3.5.1.1).
